SCAND1 (SCAN domain containing 1)
Signalling relations curated in SPIKE. Organism: Homo sapiens.

Interacts with: ZSCAN32 (IP) [PMID 16189514]; ZNF263 (IP) [PMID 16189514]; ZNF763 (Y2H) [PMID 16189514]; ZKSCAN7 (IP) [PMID 16189514]; ZNF24 (IP) [PMID 16189514]; ZSCAN20 (IP) [PMID 16189514]; ZNF165 (IP) [PMID 16189514]